Organism: Legionella pneumophila (strain Corby)

Sub-pathway: heme O from protoheme
Step 1 of 1: Protoheme IX farnesyltransferase, gene cyoE (LPC_2931), UniProt A5IHI2, EC 2.5.1.141
  heme b + (2E,6E)-farnesyl diphosphate + H2O = Fe(II)-heme o + diphosphate [RHEA:28070]
  Location: Cell inner membrane; Multi-pass membrane protein
  Evidence for the pathway: by sequence model

Pathway: heme O biosynthesis (porphyrin-containing compound metabolism) in Legionella pneumophila (strain Corby).
